Reaction: H(+) + 7alpha-hydroxycholest-4-en-3-one + O2 + NADPH = NADP(+) + 7alpha,12alpha-dihydroxycholest-4-en-3-one + H2O
Mass and charge balanced.

The same reaction in each source database:
- BiGG: H2O H2O + Nicotinamide adenine dinucleotide phosphate + 7alpha,12alpha-Dihydroxycholest-4-en-3-one = H+ + Nicotinamide adenine dinucleotide phosphate - reduced + O2 O2 + 7alpha-Hydroxycholest-4-en-3-one
- SABIO-RK: H+ + NADPH + O2 + 7alpha-Hydroxycholest-4-en-3-one = H2O + NADP+ + 7alpha,12alpha-Dihydroxycholest-4-en-3-one
- ModelSEED: NADPH + O2 + H+ + 7alpha-Hydroxycholest-4-en-3-one = H2O + NADP + 7alpha,12alpha-Dihydroxycholest-4-en-3-one
- VMH: O2 + h + Nicotinamide adenine dinucleotide phosphate - reduced + 7alpha-hydroxycholest-4-en-3-one => Water + Nicotinamide adenine dinucleotide phosphate + 7alpha,12alpha-Dihydroxycholest-4-en-3-one

Names: Sterol 12-alpha-hydroxylase; 7alpha-hydroxycholest-4-en-3-one,NADPH:oxygen oxidoreductase(12alpha-hydroxylating); 7alpha-hydroxy-4-cholesten-3-one 12alpha-monooxygenase; 7alpha-hydroxycholest-4-en-3-one 12alpha-hydroxylase; 7alpha-hydroxycholest-4-en-3-one,NADPH:oxygen; 7alpha-hydroxycholest-4-en-3-one,NADPH:oxygen oxidoreductase (12alpha-hydroxylating); CYP12; HCO 12alpha-hydroxylase; R04826; oxidoreductase(12alpha-hydroxylating); sterol 12alpha-hydroxylase (ambiguous)
EC numbers: 1.14.13.-; 1.14.13.95 (Transferred entry: 1.14.18.8); 1.14.18.8 (Transferred entry: 1.14.14.139)
Source identifiers: BiGG P4508B11r, SABIO-RK 4471, ModelSEED rxn03297, VMH P4508B11r
MetaNetX MNXR145873
